Type: chemical
Organism: Homo sapiens

Targets:
1. [this chemical] down-regulates MAPK11 by chemical inhibition. Other
2. [this chemical] down-regulates MAPK14 by chemical inhibition. Other
3. [this chemical] down-regulates PCSK7 by chemical inhibition. PMID 9738669

Regulator: SB-202190
Identifier: CHEBI:79090